Organism: Bacteroides coprophilus DSM 18228
Source: RegPrecise 3
Regulator type: Transcription factor
Size: 4 genes in 1 operons
Method: comparative genomics reconstruction; positions are relative to the first gene's start codon

Regulated operons:
Operon BF3178-scrL-fruP-fruK
  Site: GATACATTC-(12)-GAAACATTT at -94 (score 7.3)
  BF3178 (BACCOPRO_02545): Predicted fructan specific TonB-dependent receptor
  scrL (BACCOPRO_02544): Sucrose-6-phosphate hydrolase (EC 3.2.1.26)
  fruP (BACCOPRO_02543): Predicted fructose transporter
  fruK (BACCOPRO_02542): Fructokinase (EC 2.7.1.4)

Regulon: HTCS_Fru regulon
Biological process: Fructosides utilization; Fructose utilization
Effector: Fructose
Regulator family: [Other]
Regulator locus tag: BACCOPRO_02541
Regulog: HTCS_Fru - Bacteroidaceae
